Polypeptide chain elongation in Klebsiella pneumoniae subsp. pneumoniae (strain ATCC 700721 / MGH 78578)

Class: Protein biosynthesis

Member: Elongation factor P, gene efp (KPN78578_44750), UniProt A6TH65
  Location: Cytoplasm
  Function: Involved in peptide bond synthesis. Alleviates ribosome stalling that occurs when 3 or more consecutive Pro residues or the sequence PPG is present in a protein, possibly by augmenting the peptidyl transferase activity of the ribosome. Modification of Lys-34 is required for alleviation.
  Evidence for the pathway: by sequence model
Member: Elongation factor protein EfpL, gene efpL (KPN78578_25600), UniProt A6TBQ0
  Location: Cytoplasm
  Function: Involved in peptide bond synthesis. Alleviates ribosome stalling at di-proline-containing sequences; in rare cases stalled nascent peptides lacking di-Pro can also be rescued.
  Evidence for the pathway: by sequence model
